CDK3: innate immunity interactions
Curated in InnateDB. Organism: Homo sapiens.

APP interacts with CDK3 (physical association). protein array, PMID 21832049
Complex of 37 interactors (physical association). anti tag coimmunoprecipitation, epithelial cell, embryonic kidney cell line, PMID 21903422